# PhnF regulon

Organism: Xanthobacter autotrophicus Py2
Source: RegPrecise 3
Regulator type: Transcription factor
Regulation mode: repressor
Size: 4 genes in 2 operons
Method: comparative genomics reconstruction; positions are relative to the first gene's start codon

Regulated operons:
- phnF. Site: TAGTCTAGACAAATAGACAA at -47 (score 5.5). Genes: phnF (Xaut_1317): Transcriptional regulator for phosphonate utilization, GntR family.
- phnG-phnH-phnI. Site: TTGTCTATTTGTCTAGACTA at -104 (score 5.6). Genes: phnG (Xaut_1316): Methylphosphonate degradation complex, carbon-phosphorus lyase subunit PhnG; phnH (Xaut_1315): Methylphosphonate degradation complex, carbon-phosphorus lyase subunit PhnH; phnI (Xaut_1314): Methylphosphonate degradation complex, carbon-phosphorus lyase subunit PhnI.

Biological process: Phosphonate utilization
Regulator family: GntR/Others
Regulator locus tag: Xaut_1317
Regulog: PhnF - Rhizobiales
